Sorting nexin 17 increases low-density lipoprotein receptor-related protein 4 membrane expression: A novel mechanism of acetylcholine receptor aggregation in myasthenia gravis
Sorting nexin 17 increases low-density lipoprotein receptor-related protein 4 membrane expression: A novel mechanism of acetylcholine receptor aggregation in myasthenia gravis. Xiaoxiao He, et al. Front Immunol. 2022;13:916098. PMC9601310, F7

Underlying mechanism by which SNX17 increases cell surface LRP4 expression to promote AChR aggregation and neuromuscular excitatory transmission restoration. SNX17 recognizes and binds LRP4 that is internalized into early endosomes and mediates the transformation of LRP4 to circulating endosomes and then back to the muscle cell membrane. LRP4 returning to the membrane induces AChR aggregation through the Agrin–LRP4–MuSK signaling pathway, which binds ACh released from the presynaptic membrane and further restores the neuromuscular excitation transmission. AChR, acetylcholine receptor; LRP4, low-density lipoprotein receptor-related protein 4; MuSK, muscle-specific receptor tyrosine kinase; NMJ, neuromuscular junction; SNX17, sorting nexin 17.

Candidate Homo sapiens genes, from OCR of the figure and alias matching: LRP4, MUSK, SNX17
Candidate Mus musculus genes, from OCR of the figure and alias matching: Lrp4, Musk, Snx17
